Candidate Homo sapiens genes, from OCR of the figure and alias matching: SLC38A2, SLC1A5, ASNS, GLS, MST1, EPHA2, LATS1, EGFR

Caption: Gln modulates multiple signalling pathways to regulate cancer cell proliferation. In the event of Gln deficiency or Gln metabolism inhibition, it can activate YAP protein in the Hippo signaling pathway, and also inhibit cancer cell proliferation by inhibiting YAP entry into the nucleus and binding to TEAD. In addition, it has been demonstrated that YAP1 can promote ECM deposition by enhancing CTGF secretion and release, as well as ASCT2 expression, enhanced Gln hydrolysis, and activation of the mTOR1 signalling pathway to promote cancer cell proliferation. The AMPK-MTORC1 signalling axis has been identified as a key regulator, and GLS and ASNS have been shown to compensate each other for their respective activities, which has been identified as a significant factor contributing to the low anticancer efficiency observed when GLS inhibitors are used in isolation
Paper: Targeting glutamine metabolism as a potential target for cancer treatment. Wenxuan Zou, et al. J Exp Clin Cancer Res. 2025;44(NA). PMC12210561, F2
Pathway figure: Gln modulates multiple signalling pathways to regulate cancer cell proliferation
